Relations of Homo sapiens KICS2 in Comparative Toxicogenomics Database, through Pathway Commons
Gene-to-gene relations here were derived automatically, often by joining two papers through a shared chemical. They need not mean that one gene acts on the other.

KICS2 has its expression controlled by NOG [PMID 27188386].
KICS2 is affected by 17beta-estradiol [PMID 31614463]; all-trans-retinoic acid [PMID 33167477]; bisphenol A [PMID 29275510]; butanal [PMID 26079696]; cyclosporin A [PMID 27989131]; dorsomorphin [PMID 27188386]; doxorubicin [PMID 29803840]; ethyl methanesulfonate [PMID 23649840]; formaldehyde [PMID 20655997]; hydroquinone [PMID 31256213]; leflunomide [PMID 28988120]; methyl methanesulfonate [PMID 23649840]; methylmercury chloride [PMID 28001369]; pentanal [PMID 26079696]; phenylmercury acetate [PMID 26272509, 27188386]; potassium chromate [PMID 22714537]; sodium arsenite [PMID 22714537]; sunitinib [PMID 31533062]; trichostatin A [PMID 24935251]; urethane [PMID 28818685]; valproic acid [PMID 23179753, 24935251, 27188386, 28001369].